RHEA:72743: leukotriene C4(out) = leukotriene C4(in)

Participants:
- leukotriene C4 [leukotriene C4(2−)] (outside): CHEBI:57973; formula C30H45N3O9S, charge -2; SMILES CCCCC/C=C\C/C=C\C=C\C=C\[C@@H](SC[C@H](NC(=O)CC[C@H]([NH3+])C(=O)[O-])C(=O)NCC(=O)[O-])[C@@H](O)CCCC(=O)[O-]
- leukotriene C4 [leukotriene C4(2−)] (inside): CHEBI:57973; formula C30H45N3O9S, charge -2; SMILES CCCCC/C=C\C/C=C\C=C\C=C\[C@@H](SC[C@H](NC(=O)CC[C@H]([NH3+])C(=O)[O-])C(=O)NCC(=O)[O-])[C@@H](O)CCCC(=O)[O-]
Reaction SMILES (left to right): CCCCC/C=C\C/C=C\C=C\C=C\[C@@H](SC[C@H](NC(=O)CC[C@H]([NH3+])C(=O)[O-])C(=O)NCC(=O)[O-])[C@@H](O)CCCC(=O)[O-]>>CCCCC/C=C\C/C=C\C=C\C=C\[C@@H](SC[C@H](NC(=O)CC[C@H]([NH3+])C(=O)[O-])C(=O)NCC(=O)[O-])[C@@H](O)CCCC(=O)[O-]
Status: approved, transport across a membrane, chemically balanced.

Enzymes curated in Swiss-Prot (3 proteins, 2 organisms):
- Homo sapiens (Human): SLCO1B3, Solute carrier organic anion transporter family member 1B3 (Q9NPD5; experimental; PMID:10779507); SLCO1B1, Solute carrier organic anion transporter family member 1B1 (Q9Y6L6; experimental; PMID:10358072)
- Rattus norvegicus (Rat): Slco2b1, Solute carrier organic anion transporter family member 2B1 (Q9JHI3; curator inference; PMID:10973807)

Literature: PMID:11159893, PMID:10358072
